Irs4 (MGI:MGI:1338009)
GO-CAM causal activity model. Organism: Mus musculus.

Annotated activities:
- Irs4 has protein binding; input Socs6 [PMID 12052866]